(11Z)-eicosenamide + H2O = (11Z)-eicosenoate + NH4(+)
Rhea reaction RHEA:63120

Left side:
- (11Z)-eicosenamide [gondamide]: CHEBI:146167; formula C20H39NO, charge 0; SMILES CCCCCCCC/C=C\CCCCCCCCCC(N)=O
- H2O [water]: CHEBI:15377; formula H2O, charge 0; SMILES O
Right side:
- (11Z)-eicosenoate [gondoate]: CHEBI:32426; formula C20H37O2, charge -1; SMILES CCCCCCCC/C=C\CCCCCCCCCC(=O)[O-]
- NH4(+) [ammonium]: CHEBI:28938; formula H4N, charge 1; SMILES [NH4+]
Reaction SMILES (left to right): CCCCCCCC/C=C\CCCCCCCCCC(N)=O.[H]O[H]>>CCCCCCCC/C=C\CCCCCCCCCC(=O)[O-].[H][N+]([H])([H])[H]
Status: approved, chemically balanced.
Specific form of: a fatty acylamide + H2O = a fatty acid + NH4(+) (RHEA:63032)

Enzymes curated in Swiss-Prot (4 proteins, 4 organisms):
- Rattus norvegicus (Rat): Faah, Fatty-acid amide hydrolase 1 (P97612; physiological direction left-to-right; experimental; PMID:11128635)
- Homo sapiens (Human): FAAH, Fatty-acid amide hydrolase 1 (O00519; physiological direction left-to-right; by similarity)
- Mus musculus (Mouse): Faah, Fatty-acid amide hydrolase 1 (O08914; physiological direction left-to-right; by similarity)
- Sus scrofa (Pig): FAAH, Fatty-acid amide hydrolase 1 (Q9TUI8; physiological direction left-to-right; by similarity)

Literature: PMID:11128635
